A KEGG ortholog group

## Functional classification
* KEGG Orthology (KO) > Not Included in Pathway or Brite > Unclassified: metabolism > Enzymes with EC numbers
* Enzymes > 1. Oxidoreductases > 1.5  Acting on the CH-NH group of donors > 1.5.98  With other, known, physiological acceptors > 1.5.98.3  coenzyme F420:methanophenazine dehydrogenase

Name of this ortholog: F420H2 dehydrogenase subunit B
KEGG ortholog K22159
Symbol: fpoB
EC: 1.5.98.3

## Cross-references
* COG: COG0377
* TC: 3.D.9.1

## References
* Baumer S et al. The F420H2 dehydrogenase from Methanosarcina mazei is a Redox-driven proton pump closely related to NADH dehydrogenases. J Biol Chem 275:17968-73 (2000) doi:10.1074/jbc.M000650200
